Automatic matches of the figure's words to Homo sapiens gene names (unchecked): IARS1, IRS1, IRS2, IRS4, MPEG1, MAPK8, MAPK9, MAPK10, EIF2AK2, CHUK, IKBKB, IKBKG, IKBKE, TBK1, PIK3CA, PIK3CB, PIK3CD, PIK3CG, PIK3R3, PIK3R4, PIK3R5, PIK3R6, PIK3R1, PIK3R2

Caption: (a) A portion of the Alzheimer signaling pathway in KEGG, (b) the Petri net model for (a)
Paper: Diagnosis of Alzheimer’s disease with high accuracy via Petri net modeling of signaling pathways. Hananeh Ebrahimian, et al. Sci Rep. 2026;16(NA). PMC12910049, F4
Pathway figure: Diagnosis of Alzheimer’s disease with high accuracy via Petri net modeling of signaling pathways
